Organism: Arabidopsis thaliana
Source: AraCyc 15.0

Reactions in order:
1. oxaloacetate + acetyl-CoA + H2O => H+ + citrate + coenzyme A (EC 2.3.3.16, 2.3.3.1)
   enzyme: citrate synthase, encoded by AT2G42790.1, AT3G58750.1; located in peroxisome; evidence: computational, experimental, PMID 15923350
   enzyme: citrate synthase, encoded by AT3G60100.2; evidence: computational
   enzyme: citrate synthase, encoded by AT2G44350.2; located in mitochondrion; evidence: experimental, PMID 10427772
   enzyme: AT2G11270.1, encoded by AT2G11270.1; evidence: computational
   enzyme: citrate (Si)-synthase, encoded by AT3G58740.1; evidence: computational
   follows step 6
2. citrate <=> cis-aconitate + H2O (EC 4.2.1.3)
   enzyme: aconitase, encoded by ACO1 (AT4G35830.1), ACO2 (AT4G26970.1), ACO3 (AT2G05710.1); evidence: computational, experimental, PMID 17013749
   enzyme: aconitate hydratase, encoded by AT5G54950.1; evidence: computational
3. cis-aconitate + H2O <=> D-threo-isocitrate (EC 4.2.1.3)
   enzyme: aconitase, encoded by ACO2 (AT4G26970.1), ACO1 (AT4G35830.1); evidence: experimental, PMID 17013749
   enzyme: aconitate hydratase, encoded by AT5G54950.1; evidence: computational
   enzyme: aconitase, encoded by ACO3 (AT2G05710.1); evidence: computational, experimental, PMID 17013749
4. D-threo-isocitrate => glyoxylate + succinate (EC 4.1.3.1)
   enzyme: isocitrate lyase, encoded by AT3G21720.1; evidence: computational
5. acetyl-CoA + H2O + glyoxylate => H+ + (S)-malate + coenzyme A (EC 2.3.3.9)
   enzyme: malate synthase, encoded by MLS (AT5G03860.1); evidence: computational, experimental, PMID 2914930
6. (S)-malate + NAD+ <=> H+ + oxaloacetate + NADH (EC 1.1.1.37)
   enzyme: malate dehydrogenase, encoded by PMDH2 (AT5G09660.4), PMDH1 (AT2G22780.1); located in peroxisome; evidence: computational
   enzyme: malate dehydrogenase, encoded by c-NAD-MDH1 (AT1G04410.1), c-NAD-MDH3 (AT5G56720.1), c-NAD-MDH2 (AT5G43330.1), AT3G53910.1; evidence: computational
   enzyme: malate dehydrogenase, encoded by PMDH1 (AT2G22780.1); located in peroxisome; evidence: computational, experimental, PMID 17376163
   enzyme: malate dehydrogenase (NAD), gene not recorded; evidence: experimental, PMID 9774405. Note: A NAD-MDH activity was detected in chloroplasts purified from either spinach or Arabidopsis [PMID 9774405]. The enzyme activity was not regulated by redox, i.e. incubation with dithiothreitol.
   enzyme: malate dehydrogenase (NAD), encoded by pNAD-MDH (AT3G47520.1); located in chloroplast; evidence: experimental, PMID 9774405. Note: A NAD-MDH activity was detected in chloroplasts purified from either spinach or Arabidopsis [PMID 9774405]. The enzyme activity was not regulated by redox, i.e. incubation with dithiothreitol. A cDNA clone of the Arabidopsis enzyme was isolated.
   enzyme: malate dehydrogenase, encoded by mMDH1 (AT1G53240.1), mMDH2 (AT3G15020.1); located in mitochondrion; evidence: computational
   enzyme: malate dehydrogenase, encoded by mMDH1 (AT1G53240.1); located in mitochondrion; evidence: experimental, PMID 9774405, 20876337
   enzyme: malate dehydrogenase, encoded by cyMDH; Km oxaloacetate 3230 µM, NADH 390 µM; kcat oxaloacetate 2027 /s; evidence: experimental, PMID 15388227. Note: A cDNA of a wheat cytosolic malate dehydrogenase was isolated and expressed in E.coli. The recombinant enzyme was then purified and characterized. The calculated Kcat/Km indicated that the forward reaction (malate oxidation, OAA synthesis) in the cytosol is very low, about 28-fold lower than the reverse reaction (OAA reduction, malate synthesis) [PMID 15388227].  The enzyme activity was NAD+/NADH-specific. No detected activity was observed when either NADP+ or NADPH was added [PMID 15388227].
   enzyme: AT2G22780.1, encoded by PMDH1 (AT2G22780.1); located in peroxisome; evidence: computational
   enzyme: malate dehydrogenase, encoded by mMDH2 (AT3G15020.1); located in mitochondrion; evidence: computational, experimental, PMID 20876337
   enzyme: malate dehydrogenase, encoded by pNAD-MDH (AT3G47520.1); located in chloroplast; evidence: computational, experimental, PMID 9774405
   enzyme: malate dehydrogenase, encoded by PMDH2 (AT5G09660.4); located in peroxisome; evidence: experimental, PMID 17376163, 9774405
   enzyme: malate dehydrogenase, gene not recorded; evidence: experimental, PMID 11773530. Note: When adding malate into purified wheat mitochondria, an efflux of oxaloacetate was observed indicating of malate oxidation by a mitochondrial MDH [PMID 11773530].
   enzyme: malate dehydrogenase (NAD), encoded by cMDH; Km oxaloacetate 421 µM, NADH 37 µM, NAD+ 363 µM, (S)-malate 3710 µM; evidence: experimental, PMID 9721676. Note: Little information on plant cytosolic MDH is known. cDNA of a cytosolic MDH was isolated from alfafa. The cDNA was expressed in E. coli and the recombinant protein purified and assayed [PMID 9721676]. The enzyme specificity constant (Kcat/Km) was calculated for the forward and reverse reactions and indicated a 5-fold higher specificity for malate synthesis. This is different from the wheat cytosolic MDH which was indicated to have a 28-fold higher specificity for malate synthesis [PMID 15388227].
   enzyme: AT3G47520.1, encoded by pNAD-MDH (AT3G47520.1); located in chloroplast; evidence: computational
   enzyme: AT5G09660.4, encoded by PMDH2 (AT5G09660.4); located in peroxisome; evidence: computational
   enzyme: AT3G53910.1, encoded by AT3G53910.1; evidence: computational
   enzyme: malate dehydrogenase, encoded by pNAD-MDH (AT3G47520.1); located in chloroplast; evidence: computational

Genes (23): CSY3, CSY5, ATCS, AT2G11270, CSY2, CSY1, ACO1, ACO2, AT5G54950, ACO3, ICL, MLS, PMDH2, c-NAD-MDH1, PMDH1, c-NAD-MDH3, MDH, mMDH1, cyMDH, c-NAD-MDH2, mMDH2, AT3G53910, cMDH

The pathway described above is: glyoxylate cycle

Identifier: GLYOXYLATE-BYPASS
Synonyms: glyoxylate bypass; glyoxylate shunt
Pathway class: Generation of Precursor Metabolite and Energy
Linked pathways: (S)-malate -> glycolate and glyoxylate degradation II
Evidence: author statement, experimental
References: PMID 11173291

Summary:
General Information:

The glyoxylate cycle is involved primarily in the conversion of lipids into carbohydrates, which occurs in germinating oil seeds (for an overview, see superpathway of glyoxylate cycle and fatty acid degradation). This pathway is essentially a modified version of the TCA cycle (see TCA cycle II (plants and fungi)) that bypasses those steps in the cycle that lead to a loss of CO2. This pathway uses a two-step bypass (compared to the TCA cycle), which converts D-threo-isocitrate to form succinate and (S)-malate via the formation of glyoxylate. The two enzymes responsible for this bypass are isocitrate lyase (EC 4.1.3.1) and malate synthase (EC 2.3.3.9).
